guanine nucleotide-binding protein G(I)/G(S)/G(O) subunit gamma-4
KEGG ortholog K04541
Symbol: GNG4

Pathways:
  Ras signaling pathway (map04014)
  Chemokine signaling pathway (map04062)
  Hormone signaling (map04081)
  Neuroactive ligand signaling (map04082)
  PI3K-Akt signaling pathway (map04151)
  Apelin signaling pathway (map04371)
  Circadian entrainment (map04713)
  Retrograde endocannabinoid signaling (map04723)
  Glutamatergic synapse (map04724)
  Cholinergic synapse (map04725)
  Serotonergic synapse (map04726)
  GABAergic synapse (map04727)
  Dopaminergic synapse (map04728)
  map04900 (map04900)
  Relaxin signaling pathway (map04926)
  Morphine addiction (map05032)
  Alcoholism (map05034)
  Human cytomegalovirus infection (map05163)
  Kaposi sarcoma-associated herpesvirus infection (map05167)
  Human immunodeficiency virus 1 infection (map05170)
  Pathways in cancer (map05200)

Functional classification:
  KEGG Orthology (KO) > Brite Hierarchies > Protein families: signaling and cellular processes > GTP-binding proteins
  GTP-binding proteins > Heterotrimeric G-proteins > Gamma Subunits > Gamma [OT]

Genes in model organisms:
  Homo sapiens (human): GNG4
  Mus musculus (house mouse): Gng4
  Rattus norvegicus (rat): Gng4
  Danio rerio (zebrafish): gng4

References:
  Ray K et al. Isolation of cDNA clones encoding eight different human G protein gamma subunits, including three novel forms designated the gamma 4, gamma 10, and gamma 11 subunits. J Biol Chem 270:21765-71 (1995) PMID:7665596
